RHAG: innate immunity interactions
Curated in InnateDB. Organism: Homo sapiens.

- EGR1 interacts with RHAG (physical association; RHAG dna). chromatin immunoprecipitation assay, prostate cancer cell line, PMID 19032775